Putative aspartate aminotransferase, cytoplasmic 2 (gene GOT1L1, UniProt Q8NHS2, HMDBP08965, locus 8p11.23); also called Glutamate oxaloacetate transaminase 1-like protein 1, Transaminase A-like protein 1

Organism: Homo sapiens
Type: enzyme
EC: 2.6.1.1
Location: Cytoplasm
General function: Involved in transferase activity, transferring nitrogenous groups
Domains: Aminotran_1_2 (PF00155)

Associated metabolites
Pyridoxal 5'-phosphate; L-Aspartic acid; Oxoglutaric acid; Oxalacetic acid; L-Glutamic acid

Gene Ontology
Biological process: cellular amino acid metabolic process; biosynthetic process
Cellular component: cytoplasm
Function: transaminase activity; pyridoxal phosphate binding; cofactor binding; transferase activity, transferring nitrogenous groups; binding; catalytic activity; transferase activity
Molecular function: pyridoxal phosphate binding; transaminase activity
Process: cellular amino acid and derivative metabolic process; cellular amino acid metabolic process; metabolic process; biosynthetic process; cellular metabolic process

References
PMID 15489334, PMID 16421571